Organism: Methylorubrum extorquens (strain CM4 / NCIMB 13688) (Methylobacterium extorquens)

Member: Thymidylate synthase, gene thyA (Mchl_2887), UniProt B7KQG2, EC 2.1.1.45
  dUMP + (6R)-5,10-methylene-5,6,7,8-tetrahydrofolate = 7,8-dihydrofolate + dTMP [RHEA:12104]
  Location: Cytoplasm
  Evidence for the pathway: by sequence model

Pathway: dTTP biosynthesis (pyrimidine metabolism) in Methylorubrum extorquens (strain CM4 / NCIMB 13688) (Methylobacterium extorquens).
